DNA helicase B (gene HELB, UniProt Q8NG08, HMDBP08730, locus 12q); also called hDHB

Organism: Homo sapiens
EC: 5.6.2.3
General function: Replication, recombination and repair
Specific function: Unwinds duplex DNA with 5'-3' polarity. Has single-strand DNA-dependent ATPase and DNA helicase activities. Prefers ATP and dATP as substrates. During S phase, may facilitate cellular recovery from replication stress.

Associated metabolites
Magnesium; Manganese; Adenosine triphosphate; Water; ADP; Phosphate

Gene Ontology
Biological process: DNA replication, synthesis of RNA primer
Molecular function: ATP-dependent 5'-3' DNA helicase activity; single-stranded DNA-dependent ATP-dependent DNA helicase activity; ATP binding

References
PMID 14702039, PMID 19690332, PMID 15302935, PMID 19413330, PMID 17525332, PMID 12181327